MTOR (mechanistic target of rapamycin (serine/threonine kinase))
Signalling relations curated in SPIKE. Organism: Homo sapiens.

- Member of: mTORC2 (complex); Rictor-mTOR  (complex); FRAP1-RHEB (complex); mTORC1 (complex); Activated mTORC1 (complex); PIKKs (family)
- Upstream: RPTOR activates (+) MTOR by physical interaction [Kim 2002, PMID 12150925]
- Upstream: MLST8 activates (+) MTOR by physical interaction [Kim 2003, PMID 12718876]
- Upstream: AKT1S1 inhibits (-) MTOR by indirect [Thedieck 2007, PMID 18030348] [Wang 2007, PMID 17510057] [Oshiro 2007, PMID 17517883] [Sancak 2007, PMID 17386266]
- Upstream: MIR100 inhibits (-) MTOR. Luciferase activity assay [Doghman 2010, PMID 20484036]
- Upstream: MIR99A inhibits (-) MTOR. Luciferase activity assay [Doghman 2010, PMID 20484036]
- Upstream: PA activates (+) MTOR by physical interaction [Wang 2006, PMID 16574237] [Fang 2001, PMID 11729323]
- Upstream: RAG activates (+) MTOR by physical interaction [Kim 2008, PMID 18604198] [Sancak 2008, PMID 18497260]
- Upstream: RHEB activates (+) MTOR by physical interaction [Wu 2007, PMID 18075516]
- Upstream: FKBP8 inhibits (-) MTOR by physical interaction [Bai 2007, PMID 17991864]
- Upstream: RPTOR activates (+) the regulation of RPS6KB1 by MTOR by physical interaction, acting on MTOR [Findlay 2005, PMID 15661536]
- Upstream: MTOR activates (+) MTOR by phosphorylation [Soliman 2010, PMID 20022946]
- Upstream: ROS/RNS inhibits (-) MTOR by indirect [Ding 2010, PMID 20573959]
- Upstream: TSC1-TSC2 inhibits (-) MTOR [Inoki 2002, PMID 12172553]
- Upstream: RPS6KB1 regulates (effect not stated) MTOR by phosphorylation [Chiang 2005, PMID 15899889]
- Upstream: TELO2 activates (+) MTOR by physical interaction [Takai 2007, PMID 18160036]
- Downstream: MTOR inhibits (-) ATG13 by phosphorylation [Jung 2009, PMID 19225151] [Ganley 2009, PMID 19258318] [Hosokawa 2009, PMID 19211835]
- Downstream: MTOR inhibits (-) ULK2 by phosphorylation [Jung 2009, PMID 19225151]
- Downstream: MTOR activates (+) RPTOR by phosphorylation [Foster 2010, PMID 19864431] [Wang 2009, PMID 19346248]
- Downstream: MTOR inhibits (-) AKT1S1 by phosphorylation [Oshiro 2007, PMID 17517883] [Fonseca 2007, PMID 17604271] [Thedieck 2007, PMID 18030348] [Wang 2008, PMID 18372248]
- Downstream: MTOR inhibits (-) ULK1 by indirect [Kamada 2000, PMID 10995454] [Chan 2007, PMID 17595159] [Kim 2011, PMID 21258367]
- Downstream: MTOR inhibits (-) EIF4EBP3 by phosphorylation [Altomare 2005, PMID 16288292]
- Downstream: MTOR inhibits (-) EIF4EBP2 by phosphorylation [Altomare 2005, PMID 16288292]
- Downstream: MTOR inhibits (-) EIF4EBP1 by phosphorylation [Altomare 2005, PMID 16288292]
- Downstream: MTOR activates (+) DAP by phosphorylation [Koren 2010, PMID 20537536]
- Downstream: MTOR activates (+) MTOR by phosphorylation [Soliman 2010, PMID 20022946]
- Downstream: MTOR inhibits (-) the regulation of Autolysosome by Amphisome, acting on Amphisome. reverses this step to terminate autophagic process [Yu 2010, PMID 20526321]
- Downstream: MTOR activates (+) RPS6KB1 by phosphorylation [Burnett 1998, PMID 9465032]
- Downstream: MTOR activates (+) TRIM24 by phosphorylation [Mayer 2004, PMID 15004009]
- Downstream: MTOR activates (+) RPS6KB2 by phosphorylation [Pende 2004, PMID 15060135]
- Downstream: MTOR activates (+) RPS6KA2 by phosphorylation [Pende 2004, PMID 15060135]
- Interacts with: TTI1 (IP) [PMID 20427287, 20810650]; TELO2 (IP) [PMID 18160036]; GPHN [PMID 10325225]; RHEB [PMID 15854902, 16098514]; RHEBL1 (IP) [PMID 16098514]; UBQLN1 (IP) [PMID 16713569]; MTOR [PMID 11438723]; MTOR [PMID 11438723]; RPTOR (IP) [PMID 12150926, 19619545]; FKBP1A (Y2H) [PMID 8662507, 10089303, 17145710]; PREX1 (Y2H) [PMID 17565979]; MLST8 (IP) [PMID 12408816]; TP53 (IP) [PMID 19619545]; TRAF2 (Y2H) [PMID 14743216, 17145710]; RICTOR (IP) [PMID 18339839, 19619545]; AKT1 [PMID 11438723]; PDPK1 [PMID 11438723]; YWHAZ [PMID 15161933]